yybP-ykoY regulon
Ralstonia solanacearum GMI1000, RegPrecise 3

Regulator family: RF00080
Regulog: yybP-ykoY - Ralstonia
Regulator type: RNA regulatory element
Size: 1 genes in 1 operons
Method: comparative genomics reconstruction; positions are relative to the first gene's start codon

Regulated operons:
- ykoY. Element: CGACTTCCTCAAAGG... at -215 (score 74.5). Genes: ykoY (RS04438): Membrane protein TerC, possibly involved in tellurium resistance.
